Organism: Cyanobacteria
Source: RegPrecise 3
Regulator type: Transcription factor
Regulation mode: repressor
Genomes: Synechococcus elongatus PCC 7942 (8 genes); Synechocystis sp. PCC 6803 (29 genes); Synechococcus sp. PCC 7002 (31 genes); Cyanothece sp. PCC 8801 (24 genes); Cyanothece sp. ATCC 51142 (24 genes); Prochlorococcus marinus str. MIT 9313 (2 genes); Nostoc sp. PCC 7120 (49 genes); Thermosynechococcus elongatus BP-1 (8 genes); Trichodesmium erythraeum IMS101 (15 genes); Gloeobacter violaceus PCC 7421 (6 genes); Synechococcus sp. JA-3-3Ab (4 genes); Cyanothece sp. PCC 7425 (21 genes); Microcystis aeruginosa NIES-843 (15 genes)
Most common sites: GTTGAGAATTATTTGCAGT, ATTTGTCAATATTTGTAAC, ATTGAGAATTATTGTAAAT, AATAAAAAAGTTTCGTAAT, GATGACAATATTTTTCGAT, TCTTTGAATTATTGTTAAT

Regulated gene orthologs, most conserved first:
- psaA (Photosystem I P700 chlorophyll A apoprotein A1): 8 of 13 genomes (Synpcc7942_2049, SYNPCC7002_A1961, cce_0989, alr5154, Tery_4669, gvip470, Cyan7425_4671, MAE_47560)
- afuC (Predicted Fe(3+) ABC transport system, ATP-binding protein): 8 of 13 genomes (Synpcc7942_1406, SYNPCC7002_A0871, cce_3801, Tery_3222, gll1012, CYA_2794, Cyan7425_3510, MAE_12460)
- isiA (Photosystem II chlorophyll-binding protein): 7 of 13 genomes (Synpcc7942_1542, sll0247, cce_1785, all4001, null, Tery_1667, Cyan7425_2434)
- psaB (Photosystem I P700 chlorophyll A apoprotein A2): 7 of 13 genomes (Synpcc7942_2048, SYNPCC7002_A1962, cce_0990, alr5155, gvip471, Cyan7425_4670, MAE_47570)
- sufA (Fe ABC transport system, substrate-binding protein): 6 of 13 genomes (slr0513, PCC8801_1443, cce_2632, Tery_3377, Cyan7425_3508, MAE_56680)
- chlH (Protoporphyrin IX magnesium chelatase, subunit H): 6 of 13 genomes (SYNPCC7002_A1018, PCC8801_4320, cce_4358, all4365, Tery_3224, MAE_12190)
- fur (Ferric uptake regulator, Fur family): 6 of 13 genomes (SYNPCC7002_A1649, PCC8801_0870, cce_2330, all1691, null, Tery_1958)
- ctaA (Heme A synthase): 5 of 13 genomes (Synpcc7942_2601, PCC8801_0256, PMT1340, Tery_1780, MAE_22920)
- ctaB (Protoheme IX farnesyltransferase): 5 of 13 genomes (Synpcc7942_2600, PCC8801_0255, PMT1339, Tery_1781, MAE_22910)
- fecB (Fe(3+) dicitrate ABC transport system, substrate-binding protein): 5 of 13 genomes (slr1491, SYNPCC7002_G0102, PCC8801_3038, all4923, Cyan7425_2409)
- chlL (Light-independent protochlorophyllide reductase, iron-sulfur ATP-binding protein): 5 of 13 genomes (slr0749, SYNPCC7002_A2347, PCC8801_0791, null, MAE_16230)
- exbB (Iron-siderophore complex transporter): 5 of 13 genomes (sll1404, SYNPCC7002_G0137, PCC8801_3017, all5047, Cyan7425_2418)
- exbD (Iron-siderophore complex transporter): 5 of 13 genomes (sll1405, SYNPCC7002_G0136, PCC8801_3016, all5046, Cyan7425_2417)
- psbD (Photosystem II, reaction center protein): 5 of 13 genomes (sll0849, cce_0660, CYA_2647, Cyan7425_5031, MAE_41160)
- SYNPCC7002_A0913 (Conserved hypothetical protein): 5 of 13 genomes (sll1911, SYNPCC7002_A0913, PCC8801_2812, cce_0019, Tery_4773)
- chlN (Light-independent protochlorophyllide reductase, subunit N): 5 of 13 genomes (SYNPCC7002_A2345, PCC8801_0789, cce_4534, null, MAE_16250)
- fdx (Predicted ferredoxin): 5 of 13 genomes (PCC8801_2860, cce_0892, asl0884, Tery_4504, CYA_0643)
- cce_4396 (Predicted transcription regualator, ArsR family): 4 of 13 genomes (Synpcc7942_0938, all3903, null, Cyan7425_2984)
- fecE (Fe(3+) dicitrate ABC transport system, ATP-binding protein): 4 of 13 genomes (slr1318, SYNPCC7002_G0086, all2584, Cyan7425_2416)
- fhuA (Outer membrane ferrichrome-iron receptor): 4 of 13 genomes (slr1490, SYNPCC7002_G0103, alr2211, Cyan7425_2410)
- pchR (Predicted siderophore synthesis regulator, AraC family): 4 of 13 genomes (sll1408, SYNPCC7002_G0104, alr2184, Cyan7425_2411)
- psbA (photosystem II, reaction center protein): 4 of 13 genomes (slr1181, alr3727, null, Cyan7425_1059)
- psbC (photosystem II, chlorophyll-binding protein): 4 of 13 genomes (sll0851, cce_0659, Tery_0513, MAE_41150)
- cce_4533 (Conserved hypothetical protein): 4 of 13 genomes (SYNPCC7002_A2346, PCC8801_0790, cce_4533, null)
- SYNPCC7002_A2351 (Conserved hypothetical protein): 4 of 13 genomes (SYNPCC7002_A2351, PCC8801_2575, cce_3809, Tery_2644)
- SYNPCC7002_G0062 (Two-component response regulator, LuxR family): 4 of 13 genomes (SYNPCC7002_G0062, PCC8801_1927, cce_3895, alr3156)
- apcF (Allophycocyanin, beta subunit): 4 of 13 genomes (SYNPCC7002_A1631, cce_1944, null, Cyan7425_1838)
- nifJ (Pyruvate-flavodoxin oxidoreductase): 4 of 13 genomes (SYNPCC7002_A1443, PCC8801_3918, alr2803, MAE_38140)
- coxB (Cytochrome c oxidase, subunit II): 4 of 13 genomes (PCC8801_0567, cce_1977, alr0950, MAE_22930)
- coxA (Cytochrome c oxidase, subunit I): 4 of 13 genomes (PCC8801_0568, cce_1976, alr0951, MAE_22940)
- coxC (Cytochrome c oxidase, subunit III): 4 of 13 genomes (PCC8801_0569, cce_1975, alr0952, MAE_22950)
- psbM (Photosystem II reaction center M protein): 4 of 13 genomes (PCC8801_2861, cce_0893, asl0883, CYA_0642)
- isiB (Flavodoxin): 3 of 13 genomes (Synpcc7942_1541, cce_3031, alr2405)
- fepB (Fe(3+) dicitrate ABC transport system, substrate-binding protein): 3 of 13 genomes (slr1319, SYNPCC7002_G0139, alr2186)
- fecC (Fe(3+) dicitrate ABC transport system, permease protein 1): 3 of 13 genomes (slr1316, SYNPCC7002_G0088, all2586)
- fecD (Fe(3+) dicitrate ABC transport system, permease protein 2): 3 of 13 genomes (slr1317, SYNPCC7002_G0087, all2585)
- perR (Predicted peroxide stress response regulator, Fur family): 3 of 13 genomes (slr1738, glr3733, Cyan7425_1597)
- feoA (Ferrous iron transport protein A): 3 of 13 genomes (ssr2333, cce_0033, Tery_2879)
- feoB (Ferrous iron transport protein B): 3 of 13 genomes (slr1392, cce_0032, Tery_2878)
- SYNPCC7002_G0061 (Two-component sensor histidine kinase): 3 of 13 genomes (SYNPCC7002_G0061, PCC8801_1928, alr3155)
- dpsA (Nutrient stress-induced DNA-binding protein): 3 of 13 genomes (cce_0479, alr3808, Tery_4282)
- sll1407 (Predicted methyltransferase): 2 of 13 genomes (sll1407, PCC8801_0349)
- sll1203 (Conserved unknown protein): 2 of 13 genomes (sll1203, alr2187)
- SYNPCC7002_G0089 (Conserved hypothetical protein): 2 of 13 genomes (slr1485, SYNPCC7002_G0089)
- SYNPCC7002_G0090 (TonB family protein): 2 of 13 genomes (slr1484, SYNPCC7002_G0090)
- SYNPCC7002_G0098 (Predicted TonB-dependent siderophore receptor): 2 of 13 genomes (SYNPCC7002_G0098, PCC8801_3039)
- fhuE (Outer membrane ferrichrome-iron receptor): 2 of 13 genomes (all4924, Cyan7425_2414)
- iutA (Ferric aerobactin receptor): 1 of 13 genomes (SYNPCC7002_G0006)
- all2367 (Predicted thioredoxin): 1 of 13 genomes (all2367)
- sigC (RNA polymerase sigma-subunit): 1 of 13 genomes (all1692)
- afuA (Predicted Fe(3+) ABC transport system, substrate-binding protein): 1 of 13 genomes (gll1014)
- afuB (Predicted Fe(3+) ABC transport system, permease protein): 1 of 13 genomes (gll1013)

Regulog: Fur - Cyanobacteria
Biological process: Iron homeostasis
Effector: Iron ion, (Fe2+)
Regulator family: FUR
